Reaction: 1,2-Diacyl-sn-glycerol(20:5(5Z,8Z,11Z,14Z,17Z)/16:1(9Z)) + Digalactosyl-diacylglycerol(n-C16) = 1,2-Diacyl-3-O-galactosyl-sn-glycerol(20:5(5Z,8Z,11Z,14Z,17Z)/16:1(9Z)) + 1,2-Diacyl-3-beta-D-galactosyl-sn-glycerol (n-C16)
Not balanced or not checked.
Compounds:
- 1,2-Diacyl-sn-glycerol(20:5(5Z,8Z,11Z,14Z,17Z)/16:1(9Z)) (MNXM1091564; biggM:12dgr205n31619Z)
- Digalactosyl-diacylglycerol(n-C16) (MNXM147088; biggM:dgdg160)
- 1,2-Diacyl-3-O-galactosyl-sn-glycerol(20:5(5Z,8Z,11Z,14Z,17Z)/16:1(9Z)) (MNXM1093378; biggM:mgdg205n31619Z)
- 1,2-Diacyl-3-beta-D-galactosyl-sn-glycerol (n-C16) (MNXM146470; biggM:mgdg160)

The same reaction in each source database:
- BiGG: Digalactosyl-diacylglycerol(n-C16) + 1,2-Diacyl-sn-glycerol(20:5(5Z,8Z,11Z,14Z,17Z)/16:1(9Z)) = 1,2-Diacyl-3-beta-D-galactosyl-sn-glycerol (n-C16) + 1,2-Diacyl-3-O-galactosyl-sn-glycerol(20:5(5Z,8Z,11Z,14Z,17Z)/16:1(9Z))

Names: Galactolipid galactosyltransferase(16:0/16:0)

Source identifiers: BiGG GGGT_PALM_PALM_2_c
MetaNetX MNXR157735
